Ortholog: ribonuclease P/MRP protein subunit POP1
KEGG ortholog K01164
Symbol: POP1
EC: 3.1.26.5

Pathways
- Ribosome biogenesis in eukaryotes (map03008)

Diseases
- Anauxetic dysplasia (H01967)

Functional classification
- KEGG Orthology (KO) > Brite Hierarchies > Protein families: genetic information processing > Ribosome biogenesis
- KEGG Orthology (KO) > Brite Hierarchies > Protein families: genetic information processing > Transfer RNA biogenesis
- KEGG Orthology (KO) > Brite Hierarchies > Protein families: genetic information processing > Mitochondrial biogenesis
- Enzymes > 3. Hydrolases > 3.1  Acting on ester bonds > 3.1.26  Endoribonucleases producing 5'-phosphomonoesters > 3.1.26.5  ribonuclease P
- Ribosome biogenesis > Eukaryotic type > Pre-60S particles > RNases > RNase MRP
- Transfer RNA biogenesis > Eukaryotic type > 5'processing factors > Ribonucrease P
- Mitochondrial biogenesis > Mitochondrial DNA transcription, translation, and replication factors > Mitochondrial transcription and translation factors > RNase MRP

Genes in model organisms
- Homo sapiens (human): POP1
- Mus musculus (house mouse): Pop1
- Drosophila melanogaster (fruit fly): Pop1
- Caenorhabditis elegans (nematode): popl-1
- Saccharomyces cerevisiae (budding yeast): POP1
- Arabidopsis thaliana (thale cress): POP1
- Rattus norvegicus (rat): Pop1
- Danio rerio (zebrafish): pop1
- Schizosaccharomyces pombe (fission yeast): pop100
- Oryza sativa japonica (Japanese rice): 4351115

Cross-references
- GO: 0004526

References
- Lygerou Z et al. The POP1 gene encodes a protein component common to the RNase MRP and RNase P ribonucleoproteins. Genes Dev 8:1423-33 (1994) PMID:7926742
- Esakova O and Krasilnikov AS. Of proteins and RNA: the RNase P/MRP family. RNA 16:1725-47 (2010) PMID:20627997
